indole-3-acetaldehyde
Homo sapiens, Comparative Toxicogenomics Database, MeSH C001655

Indole-3-acetaldehyde metabolite results in decreased activity of protein:
- CYP1A1 (PMID 26686552)

Interactions in context:
- [MAOA protein results in decreased amination of tryptamine] which results in increased chemical synthesis of indole-3-acetaldehyde (PMID 26686552)
- [[MAOA protein results in decreased amination of tryptamine] which results in increased chemical synthesis of indole-3-acetaldehyde] which results in increased chemical synthesis of 6-formylindolo(3,2-b)carbazole (PMID 26686552)
- MAOA protein results in increased chemical synthesis of indole-3-acetaldehyde (PMID 26686552)
- [MAOB protein results in decreased amination of tryptamine] which results in increased chemical synthesis of indole-3-acetaldehyde (PMID 26686552)
- [[MAOB protein results in decreased amination of tryptamine] which results in increased chemical synthesis of indole-3-acetaldehyde] which results in increased chemical synthesis of 6-formylindolo(3,2-b)carbazole (PMID 26686552)
- MAOB protein results in increased chemical synthesis of indole-3-acetaldehyde (PMID 26686552)
